Glycerol pathway regulation by CRISPRi-mediated downregulation of GPD genes’ expression levels in S
Impact of CRISPRi-Mediated
Titration of GPD Genes on the Fermentative Performance
of S. cerevisiae
. João Miguel Spavieri, et al. ACS Synth Biol. 2025 Oct 16;14(11). PMC12645569, F1

Glycerol pathway regulation by CRISPRi-mediated downregulation of GPD genes’ expression levels in S. cerevisiae for fermentative traits investigation. A. Glycerol and ethanol anabolic pathways deriving from glucose assimilation indicating the GPD1 and GPD2 genes repression by dCas9-Mxi1. B. Schematic representation of the selected target sites’ position in the GPD genes promoters with the nomenclature used for the respective sgRNA and their relative distances to the gene TSS. C. The backbone dCas9-Mxi1 expression vector and the dCas9-Mxi1 expression vectors containing the nine different sgRNA coding sequences were transformed into three BY4742 background strains
